Organism: Homo sapiens
Source: HGNC, mainclass

Members (3):
- SSH1, SSH2, SSH3

Category: Slingshot protein phosphatases